2'-palmitoyl-2-O-sulfo-alpha,alpha-trehalose (cpd34533) in ModelSEED biochemistry

formula C28H51O15S, charge -1, mass 659.762; SMILES CCCCCCCCCCCCCCCC(=O)O[C@H]1[C@@H](O[C@H]2O[C@H](CO)[C@@H](O)[C@H](O)[C@H]2OS(=O)(=O)[O-])O[C@H](CO)[C@@H](O)[C@@H]1O; InChIKey AKFSXZFFUZRYPP-FJUFGMPQSA-M

Synonyms: 2'-palmitoyl-trehalose-2 sulfate; 2-O-sulfo-2'-O-hexadecanoyl-alpha,alpha-trehalose; 2-O-sulfonato-alpha-D-glucopyranosyl 2-O-hexadecanoyl-alpha-D-glucopyranoside; SL659

MetaCyc CPD-18704; ChEBI 60092

Formed in:
- 3 2',3'-diacyl-alpha,alpha-trehalose-2-sulfate <=> 2 2'-palmitoyl-2-O-sulfo-alpha,alpha-trehalose + 3,6,6'-tri-hydroxyphthioceranyl-2-palmitoyl(stearoyl)-2'-sulfo-alpha-alpha-trehalose (rxn41226, EC 2.3.1.dc)
- Palmitoyl-CoA + 2-O-sulfo-alpha,alpha-trehalose <=> CoA + 2'-palmitoyl-2-O-sulfo-alpha,alpha-trehalose (rxn45951, EC 2.3.1.da)
Consumed in:
- 2'-palmitoyl-2-O-sulfo-alpha,alpha-trehalose + C37-hydroxyphthioceranyl-PKS2 <=> ACP + 2',3'-diacyl-alpha,alpha-trehalose-2-sulfate (rxn43593, EC 2.3.1.db)